Stromal cell-derived factor 1 (CXCL12, UniProt P48061)

Organism: Homo sapiens

Function:
Chemoattractant active on T-lymphocytes and monocytes but not neutrophils. Activates the C-X-C chemokine receptor CXCR4 to induce a rapid and transient rise in the level of intracellular calcium ions and chemotaxis. SDF-1-beta(3-72) and SDF-1-alpha(3-67) show a reduced chemotactic activity. Binding to cell surface proteoglycans seems to inhibit formation of SDF-1-alpha(3-67) and thus to preserve activity on local sites. Also binds to atypical chemokine receptor ACKR3, which activates the beta-arrestin pathway and acts as a scavenger receptor for SDF-1. Binds to the allosteric site (site 2) of integrins and activates integrins ITGAV:ITGB3, ITGA4:ITGB1 and ITGA5:ITGB1 in a CXCR4-independent manner (PubMed:29301984). Acts as a positive regulator of monocyte migration and a negative regulator of monocyte adhesion via the LYN kinase. Stimulates migration of monocytes and T-lymphocytes through its receptors, CXCR4 and ACKR3, and decreases monocyte adherence to surfaces coated with ICAM-1, a ligand for beta-2 integrins. SDF1A/CXCR4 signaling axis inhibits beta-2 integrin LFA-1 mediated adhesion of monocytes to ICAM-1 through LYN kinase. Inhibits CXCR4-mediated infection by T-cell line-adapted HIV-1. Plays a protective role after myocardial infarction. Induces down-regulation and internalization of ACKR3 expressed in various cells. Has several critical functions during embryonic development; required for B-cell lymphopoiesis, myelopoiesis in bone marrow and heart ventricular septum formation. Stimulates the proliferation of bone marrow-derived B-cell progenitors in the presence of IL7 as well as growth of stromal cell-dependent pre-B-cells (By similarity).

Regulation:
Stromal cell-derived factor 1 activates (+) C-X-C chemokine receptor type 4